# LexA regulon

Organism: Arthrobacter chlorophenolicus A6
Source: RegPrecise 3
Regulator type: Transcription factor
Regulation mode: repressor
Size: 10 genes in 5 operons
Method: comparative genomics reconstruction; positions are relative to the first gene's start codon

Regulated operons:
Operon lexA
  Sites: TAGAACACATGTTCGA at -221 (score 5.7); TAGAACAAATGTTTGA at -153 (score 5)
  lexA (Achl_1470): SOS-response repressor and protease LexA (EC 3.4.21.88)
Operon splB
  Site: TCGAACATGTTTTCGA at -24 (score 5.7)
  splB (Achl_1488): DNA repair photolyase
Operon uvrA-PF00702-PF01553-uvrC
  Site: TCGAAGAAATTTTCGA at -29 (score 5.2)
  uvrA (Achl_1820): Excinuclease ABC, subunit A
  PF00702 (Achl_1821): Putative phosphatase, HAD family
  PF01553 (Achl_1822): Putative acyltransferase
  uvrC (Achl_1823): Excinuclease ABC, subunit C
Operon recA-recX
  Site: TCGAATACCTGTTCGG at -156 (score 5.3)
  recA (Achl_1462): Recombinase A
  recX (Achl_1463): Regulatory protein RecX
Operon Achl_2045-dnaE
  Site: TCGAACACATATTCGA at -59 (score 5.9)
  Achl_2045: Conserved hypothetical protein
  dnaE (Achl_2044): DNA polymerase III alpha subunit (EC 2.7.7.7)

Biological process: SOS response
Effector: DNA damage
Regulator family: LexA
Regulator locus tag: Achl_1470
Regulog: LexA - Micrococcineae
